CHST13: pathway-derived functional interactions
Reactome functional interaction network. Organism: Homo sapiens.

CHST13 acts on [catalysis] BCAN, BGN, CSPG4, CSPG5, DCN, NCAN, VCAN.